Relations of Homo sapiens UDP-N-acetyl-D-galactosamine(2-) in Recon X, through Pathway Commons
Pathway Commons derived these pairs by rule from the database's reactions. Any PMIDs belong to those reactions, and may not test the pair.

UDP-N-acetyl-D-galactosamine(2-) is produced from N-acetyl-D-galactosamine 1-phosphate; Tn antigen [PMID 2174888, 2551294]; UDP(3-) [PMID 2174888, 2551294]; UDP-N-acetyl-alpha-D-glucosamine(2-); UTP(4-).
UDP-N-acetyl-D-galactosamine(2-) is used to produce N-acetyl-beta-D-galactosaminyl-(1->3)-alpha-D-galactosyl-(1->4)-beta-D-galactosyl-(1->4)-beta-D-glucosylceramide; Tn antigen [PMID 9765313, 10767557, 12417297, 12507512, 12634319, 15147861]; UDP(3-) [PMID 1601877, 2121736, 2333095, 7890749, 8631849, 8702839 and 32 more]; UDP-N-acetyl-alpha-D-glucosamine(2-); alpha-D-GalNAc-(1->3)-[alpha-L-Fuc-(1->2)]-beta-D-Gal-(1->3)-beta-D-GlcNAc-(1->3)-beta-D-Gal-(1->4)-beta-D-Glc-(1->1')-Cer [PMID 2121736, 11421346, 12198488]; alpha-D-GalNAc-(1->3)-[alpha-L-Fuc-(1->2)]-beta-D-Gal-(1->4)-beta-D-GlcNAc-(1->3)-beta-D-Gal-(1->4)-beta-D-GlcNAc-(1->3)-beta-D-Gal-(1->4)-beta-D-Glc-(1->1')-Cer [PMID 2121736, 11421346, 12198488]; alpha-GalNAc-(1->3)-[alpha-Fuc-(1->2)]-beta-Gal-(1->3)-alpha-GalNAc-(1->3)-[alpha-Fuc-(1->2)]-beta-Gal-(1->4)-beta-GlcNAc-(1->3)-beta-Gal-(1->4)-beta-Glc-(1->1')-Cer [PMID 2121736, 11421346, 12198488]; beta-D-GalNAc-(1->4)-[alpha-Neu5Ac-(2->3)]-beta-D-Gal-(1->4)-beta-D-Glc-(1<->1')-Cer(1-) [PMID 1601877]; beta-D-GalNAc-(1->4)-[alpha-Neu5Ac-(2->8)-alpha-Neu5Ac-(2->3)]-beta-D-Gal-(1->4)-beta-D-Glc-(1<->1')-Cer [PMID 1601877, 7890749, 11018043, 23746551, 29802621]; beta-GalNAc-(1->4)-[alpha-Neu5Ac-(2->8)-alpha-Neu5Ac-(2->8)-alpha-Neu5Ac-(2->3)]-beta-Gal-(1->4)-beta-Glc-(1->1')-Cer [PMID 1601877]; ganciclovir [PMID 1601877, 8702839].
UDP-N-acetyl-D-galactosamine(2-) reacts with N-acetyl-beta-D-galactosaminyl-(1->3)-alpha-D-galactosyl-(1->4)-beta-D-galactosyl-(1->4)-beta-D-glucosylceramide [PMID 10506200]; N-acetylneuraminyl-(2->8)-N-acetylneuraminyl-(2->8)-N-acetylneuraminyl-(2->3)-beta-D-galactosyl-(1->4)-beta-D-glucosyl-(1<->1')-N-acylsphingosine [PMID 1601877]; Tn antigen; alpha-Fuc-(1->2)-[alpha-Fuc-(1->2)-beta-Gal-(1->3)-alpha-GalNAc-(1->3)]-beta-Gal-(1->4)-beta-GlcNAc-(1->3)-beta-Gal-(1->4)-beta-Glc-(1<->1')-Cer [PMID 2121736, 11421346, 12198488]; alpha-L-Fuc-(1->2)-beta-D-Gal-(1->4)-beta-D-GlcNAc-(1->3)-beta-D-Gal-(1->4)-beta-D-Glc-(1->1')-Cer [PMID 2121736, 11421346, 12198488]; alpha-L-Fuc-(1->2)-beta-D-Gal-(1->4)-beta-D-GlcNAc-(1->3)-beta-D-Gal-(1->4)-beta-D-GlcNAc-(1->3)-beta-D-Gal-(1->4)-beta-D-Glc-(1->1')-Cer [PMID 2121736, 11421346, 12198488]; alpha-N-acetylneuraminosyl-(2->3)-beta-D-galactosyl-(1->4)-beta-D-glucosyl-(1<->1')-N-acylsphingosine(1-) [PMID 1601877, 7890749, 11018043, 23746551, 29802621]; alpha-Neu5NAc-(2->8)-alpha-Neu5NAc-(2->3)-beta-D-Gal-(1->4)-beta-D-Glc-(1<->1')-Cer [PMID 1601877, 7890749, 11018043, 23746551, 29802621].